Ferruginol (cpd05988) in ModelSEED biochemistry

formula C20H30O, charge 0, mass 286.0; SMILES CC(C)c1cc2c(cc1O)[C@@]1(C)CCCC(C)(C)[C@@H]1CC2; InChIKey QXNWVJOHUAQHLM-AZUAARDMSA-N

Synonyms: 12-hydroxyabieta-8,11,13-triene; 8,11,13-abietatrien-12-ol; abieta-8,11,13-trien-12-ol

KEGG C09092; MetaCyc CPD-16534; ChEBI 78274

Formed in:
- 2 NADPH + 2 O2 + 2 H+ + miltiradiene => 3 H2O + 2 NADP + Ferruginol (rxn40461, EC 1.14.13.190)
- NADPH + O2 + H+ + dehydroabietadiene => H2O + NADP + Ferruginol (rxn46622, EC 1.14.13.190)
- O2 + dehydroabietadiene + reduced [NADPH--hemoprotein reductase] <=> H2O + H+ + Ferruginol + oxidized [NADPH--hemoprotein reductase] (rxn52549)
- O2 + Reduced flavin + dehydroabietadiene <=> H2O + H+ + Ferruginol + Flavin (rxn60374)
Consumed in:
- 2 O2 + Ferruginol + 2 Reduced flavin <=> 3 H2O + 2 H+ + 2 Flavin + 12-hydroxyabieta-8,11,13-trien-7-one (rxn40730, EC 1.14.14.65)
- O2 + Ferruginol + Reduced flavin <=> H2O + H+ + Flavin + salviol (rxn42364, EC 1.14.14.62)
- O2 + Ferruginol + Reduced flavin <=> H2O + H+ + Flavin + 11-hydroxyferruginol (rxn43290, EC 1.14.14.60)
- O2 + Ferruginol + reduced [NADPH--hemoprotein reductase] <=> H2O + H+ + 11-hydroxyferruginol + oxidized [NADPH--hemoprotein reductase] (rxn53892)
- O2 + Ferruginol + reduced [NADPH--hemoprotein reductase] <=> H2O + H+ + salviol + oxidized [NADPH--hemoprotein reductase] (rxn53894)
- 2 O2 + Ferruginol + 2 reduced [NADPH--hemoprotein reductase] <=> 3 H2O + 2 H+ + 12-hydroxyabieta-8,11,13-trien-7-one + 2 oxidized [NADPH--hemoprotein reductase] (rxn53899)
- 3 O2 + Ferruginol + 3 reduced [NADPH--hemoprotein reductase] <=> 4 H2O + 4 H+ + Pisiferic acid + 3 oxidized [NADPH--hemoprotein reductase] (rxn56171)
- O2 + Ferruginol + Reduced flavin <=> H2O + H+ + Flavin + pisiferol (rxn57266)
- 3 O2 + Ferruginol + 3 Reduced flavin <=> 4 H2O + 4 H+ + Pisiferic acid + 3 Flavin (rxn58676)